Pyrroline-5-carboxylate reductase (proC, b0386, UniProt P0A9L8); also called P5C reductase, P5CR

Organism: Escherichia coli K-12 MG1655
EC: 1.5.1.2
Location: Cytoplasm
General function: Involved in oxidation-reduction process
Specific function: L-proline + NAD(P)(+) = 1-pyrroline-5- carboxylate + NAD(P)H

Reactions
1-Pyrroline-5-carboxylic acid + Hydrogen ion + NADPH + L-D-1-Pyrroline-5-carboxylic acid => NADP + L-Proline
L-Proline + NAD(P)(+) => L-D-1-Pyrroline-5-carboxylic acid + NAD(P)H

Metabolites
(S)-1-pyrroline-5-carboxylate; Hydrogen ion; Hydroxyproline; L-D-1-Pyrroline-5-carboxylic acid; L-Proline; NAD; NADH; NADP; NADPH; Pyrroline hydroxycarboxylic acid

Gene Ontology
Function: binding; catalytic activity; oxidoreductase activity; oxidoreductase activity, acting on the CH-NH group of donors; oxidoreductase activity, acting on the CH-NH group of donors, NAD or NADP as acceptor; pyrroline-5-carboxylate reductase activity
Process: cellular amino acid and derivative metabolic process; cellular amino acid metabolic process; cellular metabolic process; glutamine family amino acid metabolic process; metabolic process; oxidation reduction; proline biosynthetic process; proline metabolic process

References
PMID 9278503, PMID 6296787, PMID 16738553